EC 5.5.1.23: aklanonic acid methyl ester cyclase (BRENDA)
Reaction: aklaviketone = methyl aklanonate
Class: Isomerases > Intramolecular lyases > Intramolecular lyases (only sub-subclass identified to date)
Synonyms: AAME cyclase, AAMEcyclase, AcmA, AknH, DauD, DnrD, methyl aklanonate cyclase
BRENDA pathways: aclacinomycin biosynthesis
KEGG pathways: Biosynthesis of secondary metabolites; Biosynthesis of type II polyketide products
MetaCyc pathways: aclacinomycin biosynthesis; daunorubicin biosynthesis

Protein:
- Streptomyces peucetius [Kendrew 1999]
- acma (O52646); Streptomyces galilaeus, Streptomyces galilaeus ATCC 31615 [Räty 2002]
- dauD (Q55215); Streptomyces sp. [Dickens 1995]

Natural substrates and products:
- methyl aklanonate -> aklaviketone; Streptomyces peucetius [Kendrew 1999]
- methyl aklanonate -> aklaviketone (product: enzyme is responsible for closing the last ring of the aclacinomycin aglycone moiety); Streptomyces galilaeus, Streptomyces galilaeus ATCC 31615 [Räty 2002]
- methyl aklanonate -> aklaviketone (the enzyme is involved in the biosynthesis of the anthracycline daunorubicin); Streptomyces sp. [Dickens 1995]

Substrates and products:
- methyl aklanonate -> aklaviketone; Streptomyces sp. [Dickens 1995]
- methyl aklanonate -> aklaviketone (base-catalyzed mechanism); Streptomyces peucetius [Kendrew 1999]

Metals and ions:
- enzyme activity is not accelerated or significantly inhibited by divalent metal ions (Zn2+, Co2+, Fe2+, Cu2+, or Mn2+) or chelating reagents; Streptomyces peucetius [Kendrew 1999]

Inhibitors (-):
- enzyme activity is not accelerated or significantly inhibited by divalent metal ions (Zn2+, Co2+, Fe2+, Cu2+, or Mn2+) or chelating reagents; Streptomyces peucetius [Kendrew 1999]

KM:
- 0.0521 mM for methyl aklanonate (pH 7.0, 30°C); Streptomyces peucetius [Kendrew 1999]

Specific activity:
- 14.3 µmol/min/mg (pH 7.0, 30°C); Streptomyces peucetius [Kendrew 1999]

Function:
- physiological function (enzyme is part of the akn gene cluster needed for aklavinone biosynthesis. It is responsible for closing the last ring of the aclacinomycin aglycone moiety); Streptomyces galilaeus [Räty 2002]
- physiological function (the enzyme is involved in biosynthesis of aklaviketone, an intermediate in the biosynthetic pathway to daunorubicin and doxorubicin); Streptomyces peucetius [Kendrew 1999]
- physiological function (the enzyme is involved in the biosynthesis of the anthracycline daunorubicin); Streptomyces sp. [Dickens 1995]

Source tissue:
- mycelium; Streptomyces sp. [Dickens 1995]

Subunits:
- x * 16000, SDS-PAGE; Streptomyces peucetius [Kendrew 1999]
- x * 16572, electrospray MS analysis; Streptomyces peucetius [Kendrew 1999]
- x * 18495, calculated from sequence; Streptomyces sp. [Dickens 1995]

Molecular weight:
- 16000 Da (x * 16000, SDS-PAGE); Streptomyces peucetius [Kendrew 1999]
- 16572 Da (x * 16572, electrospray MS analysis); Streptomyces peucetius [Kendrew 1999]
- 18495 Da (x * 18495, calculated from sequence); Streptomyces sp. [Dickens 1995]

pH optimum:
- 6-7.5 (AAME cyclase activity is observed at both pH 7.5 and pH 6.0, suggesting that it has a broad optimal pH range for activity); Streptomyces sp. [Dickens 1995]
- 7; Streptomyces peucetius [Kendrew 1999]

pH range:
- 6.5-9 (pH 6.5: about 65% of maximal activity, 9.0: about 30% of maximal activity); Streptomyces peucetius [Kendrew 1999]

Temperature optimum:
- 30 °C (assay at); Streptomyces peucetius [Kendrew 1999]

Cloning:
- overexpressed in Escherichia coli; Streptomyces peucetius [Kendrew 1999]

Names used:
- AAME cyclase; Streptomyces sp. [Dickens 1995]
- AAMEcyclase; Streptomyces peucetius [Kendrew 1999]
- AcmA; Streptomyces galilaeus [Räty 2002]
- AknH; Streptomyces galilaeus [Räty 2002]
- DauD; Streptomyces sp. [Dickens 1995]
- DnrD; Streptomyces peucetius [Kendrew 1999]
- methyl aklanonate cyclase; Streptomyces sp. [Dickens 1995]

References:
[Kendrew 1999] Kendrew, S.G.; Katayama, K.; Deutsch, E.; Madduri, K.; Hutchinson, C.R. DnrD cyclase involved in the biosynthesis of doxorubicin: purification and characterization of the recombinant enzyme (1999), Biochemistry, 38, 4794-4799.
[Dickens 1995] Dickens, M.L.; Ye, J.; Strohl, W.R. Analysis of clustered genes encoding both early and late steps in daunomycin biosynthesis by Streptomyces sp. strain C5 (1995), J. Bacteriol., 177, 536-543.
[Räty 2002] Räty, K.; Kantola, J.; Hautala, A.; Hakala, J.; Ylihonko, K.; Mäntsälä, P. Cloning and characterization of Streptomyces galilaeus aclacinomycins polyketide synthase (PKS) cluster (2002), Gene, 293, 115-122.